Organism: Saccharomyces cerevisiae S288C
Source: YHTP2008, clusters from affinity purification and mass spectrometry

Subunits:
- ADA2
- CSE2
- GAL11
- GCN5
- MED1
- MED11
- MED2
- MED4
- MED6
- MED7
- MED8
- NUT1
- NUT2
- PGD1
- RGR1
- ROX3
- SIN4
- SOH1
- SRB2
- SRB4
- SRB5
- SRB6
- SRB7
- SRB8
- SSN2
- SSN3
- SSN8
- TAF6
- YAP1

Related known complex: Kornberg's mediator (SRB) complex; Srb10p complex; ADA complex; SAGA complex; SAGA-like complex (SLIK); ADA complexes; TAFIIs

Complex: High-throughput cluster 9